Reaction: 1-O-Hexadecyl-2-acetyl-sn-glycero-3-phosphocholine + CoA = acetyl-CoA + 1-O-hexadecyl-sn-glycero-3-phosphocholine
Not balanced or not checked.
Compounds:
- 1-O-Hexadecyl-2-acetyl-sn-glycero-3-phosphocholine (MNXM1100137; sabiorkM:30946)
- CoA (MNXM727276; chebi:57287), C21H32N7O16P3S, charge -4, SMILES CC(C)(COP(=O)([O-])OP(=O)([O-])OC[C@H]1O[C@@H](N2C=NC3=C2N=CN=C3N)[C@H](O)[C@@H]1OP(=O)([O-])[O-])[C@@H](O)C(=O)NCCC(=O)NCCS
- acetyl-CoA (MNXM1104266; chebi:57288), C23H34N7O17P3S, charge -4, SMILES CC(=O)SCCNC(=O)CCNC(=O)[C@H](O)C(C)(C)COP(=O)([O-])OP(=O)([O-])OC[C@H]1O[C@@H](N2C=NC3=C2N=CN=C3N)[C@H](O)[C@@H]1OP(=O)([O-])[O-]
- 1-O-hexadecyl-sn-glycero-3-phosphocholine (MNXM60417; chebi:64496), C24H52NO6P, charge 0, SMILES CCCCCCCCCCCCCCCCOC[C@@H](O)COP(=O)([O-])OCC[N+](C)(C)C

The same reaction in each source database:
- SABIO-RK: Acetyl-CoA + 1-O-Hexadecyl-lyso-sn-glycero-3-phosphocholine = Coenzyme A + 1-O-Hexadecyl-2-acetyl-sn-glycero-3-phosphocholine

Names: 1-alkylglycerophosphocholine O-acetyltransferase
EC numbers: 2.3.1.67 (1-alkylglycerophosphocholine O-acetyltransferase)
Source identifiers: SABIO-RK 14933
MetaNetX MNXR172738
